Curated chemical-gene interactions, Comparative Toxicogenomics Database
Organism: Caenorhabditis elegans

The compound results in increased expression of mRNA:
- ftn-1 (PMID 17175555)

Interactions in context:
- DLD-1 gene mutant form results in decreased susceptibility to the compound (PMID 30304530)

Compound: phosphine (MeSH C044646)
